LPS lipid A biosynthesis in Hahella chejuensis (strain KCTC 2396)

Class: Bacterial outer membrane biogenesis

Member: Bifunctional protein GlmU, gene glmU (HCH_07069), UniProt Q2S6P3, EC 2.7.7.23, 2.3.1.157
  alpha-D-glucosamine 1-phosphate + acetyl-CoA = N-acetyl-alpha-D-glucosamine 1-phosphate + CoA + H(+) [RHEA:13725]
  N-acetyl-alpha-D-glucosamine 1-phosphate + UTP + H(+) = UDP-N-acetyl-alpha-D-glucosamine + diphosphate [RHEA:13509]
  Cofactors: Mg(2+)
  Location: Cytoplasm
  Function: Catalyzes the last two sequential reactions in the de novo biosynthetic pathway for UDP-N-acetylglucosamine (UDP-GlcNAc). The C-terminal domain catalyzes the transfer of acetyl group from acetyl coenzyme A to glucosamine-1-phosphate (GlcN-1-P) to produce N-acetylglucosamine-1-phosphate (GlcNAc-1-P), which is converted into UDP-GlcNAc by the transfer of uridine 5-monophosphate (from uridine 5-triphosphate), a reaction catalyzed by the N-terminal domain.
  Evidence for the pathway: by sequence model
Member: Lipid-A-disaccharide synthase, gene lpxB (HCH_05238), UniProt Q2SBR1, EC 2.4.1.182
  a lipid X + a UDP-2-N,3-O-bis[(3R)-3-hydroxyacyl]-alpha-D-glucosamine = a lipid A disaccharide + UDP + H(+) [RHEA:67828]
  Evidence for the pathway: by sequence model
Member: UDP-3-O-acylglucosamine N-acyltransferase, gene lpxD (HCH_05241), UniProt Q2SBQ8, EC 2.3.1.191
  a UDP-3-O-[(3R)-3-hydroxyacyl]-alpha-D-glucosamine + a (3R)-hydroxyacyl-[ACP] = a UDP-2-N,3-O-bis[(3R)-3-hydroxyacyl]-alpha-D-glucosamine + holo-[ACP] + H(+) [RHEA:53836]
  Evidence for the pathway: by sequence model
